Regulated operon: yclE
Species: Bacillus subtilis 168
Database: DBTBS 4.1

Genes
Genes Synonyms Direction Genome position Function COG ID
yclE
+ 415350..416195 COG0596R

Operon evidence: Northern blotting (0.8 kb transcript)
Reference: BSORF

Promoters

No Data

Terminator

Terminator sequence Absolute position Position from stop codon Free energy [kcal/mol] Downstream of
AAAAACAGCCCGCAGATCAACATCCGCGGGCTGTTTCTGATTATAAGA
     >>>>>>>>>>>>    <<<<<<<<<<<<
416200..416227
5..32
-20.1
yclE
